MNXR184086: reaction in the MetaNetX namespace

Reaction: glutathione + 2,3,5-trichloro-6-(glutathion-S-yl)-hydroquinone = 2,3,6-trichlorohydroquinone
Not balanced or not checked.

The same reaction in each source database:
- ModelSEED rxn41502: GSH + 2,3,5-trichloro-6-(glutathion-S-yl)-hydroquinone = H+ + 2,3,6-Trichlorohydroquinone
